A biochemical reaction

[Equation]
(R)-2,3-Dihydroxy-3-methylbutanoate <=> 3-Methyl-2-oxobutanoic acid + H2O

[Compounds]
  H2O (C00001, H2O)
  3-Methyl-2-oxobutanoic acid (C00141, C5H8O3)
  (R)-2,3-Dihydroxy-3-methylbutanoate (C04272, C5H10O4)

[Substrate-product pairs]
  3-Methyl-2-oxobutanoic acid / (R)-2,3-Dihydroxy-3-methylbutanoate (RC00468)

[Pathways]
  Valine, leucine and isoleucine biosynthesis (map00290)
  Pantothenate and CoA biosynthesis (map00770)
  Metabolic pathways (map01100)
  Biosynthesis of secondary metabolites (map01110)
  2-Oxocarboxylic acid metabolism (map01210)
  Biosynthesis of amino acids (map01230)

[Modules]
  Valine/isoleucine biosynthesis, pyruvate => valine / 2-oxobutanoate => isoleucine (M00019)

Name of this reaction: (R)-2,3-dihydroxy-3-methylbutanoate hydro-lyase
KEGG reaction R04441

[Enzymes]
  dihydroxy-acid dehydratase (EC 4.2.1.9)

[Orthologs]
  dihydroxy-acid dehydratase (ilvD, K01687): budding yeast ILV3; Arabidopsis AT3G23940; E. coli ilvD

[Cross-references]
  RHEA: 24812
